a ubiquinone + NADH + H(+) = a ubiquinol + NAD(+)
Rhea reaction RHEA:23152

Left side:
- a ubiquinone: POLYMER:9565; formula C9H10O4(C5H8)n, charge (0)(0)n; polymer of CHEBI:16389
- NADH [NADH(2−)]: CHEBI:57945; formula C21H27N7O14P2, charge -2; SMILES NC(=O)C1=CN([C@@H]2O[C@H](COP(=O)([O-])OP(=O)([O-])OC[C@H]3O[C@@H](n4cnc5c(N)ncnc54)[C@H](O)[C@@H]3O)[C@@H](O)[C@H]2O)C=CC1
- H(+) [hydron]: CHEBI:15378; formula H, charge 1; SMILES [H+]
Right side:
- a ubiquinol: POLYMER:9566; formula C9H12O4(C5H8)n, charge (0)(0)n; polymer of CHEBI:17976
- NAD(+) [NAD(1−)]: CHEBI:57540; formula C21H26N7O14P2, charge -1; SMILES NC(=O)c1ccc[n+]([C@@H]2O[C@H](COP(=O)([O-])OP(=O)([O-])OC[C@H]3O[C@@H](n4cnc5c(N)ncnc54)[C@H](O)[C@@H]3O)[C@@H](O)[C@H]2O)c1
Status: approved, chemically balanced.
Gene Ontology function: GO:0120555 NADH dehydrogenase (ubiquinone) (non-electrogenic) activity
Cross-references: EcoCyc RXN0-5330; MetaCyc RXN0-5330; KEGG R02163
Specific form of: a quinone + NADH + H(+) = a quinol + NAD(+) (RHEA:46160)

Enzymes curated in Swiss-Prot (21 proteins, 9 organisms):
- Arabidopsis thaliana (Mouse-ear cress): NDB3, External alternative NAD(P)H-ubiquinone oxidoreductase B3, mitochondrial (F4JJJ3); NDA2, Internal alternative NAD(P)H-ubiquinone oxidoreductase A2, mitochondrial (O80874); NDB1, External alternative NAD(P)H-ubiquinone oxidoreductase B1, mitochondrial (Q1JPL4); NDA1, Internal alternative NAD(P)H-ubiquinone oxidoreductase A1, mitochondrial (Q8GWA1); NDC1, Alternative NAD(P)H-ubiquinone oxidoreductase C1, chloroplastic/mitochondrial (Q8GXR9; experimental; PMID:21844348); NDB2, External alternative NAD(P)H-ubiquinone oxidoreductase B2, mitochondrial (Q94BV7); NDB4, External alternative NAD(P)H-ubiquinone oxidoreductase B4, mitochondrial (Q9SKT7)
- Escherichia coli (strain K12): ndh, Type II NADH:quinone oxidoreductase (P00393; experimental; PMID:10664466, PMID:2679883, PMID:6362717, PMID:6784762, PMID:7009604, PMID:7020757)
- Mycobacterium tuberculosis (strain ATCC 25618 / H37Rv): ndh, Type II NADH:quinone oxidoreductase Ndh (P95160; experimental; PMID:29522317)
- Solanum tuberosum (Potato): NDA1, Internal alternative NAD(P)H-ubiquinone oxidoreductase A1, mitochondrial (M0ZYF3); NDB1, External alternative NAD(P)H-ubiquinone oxidoreductase B1, mitochondrial (M1BYJ7); NDB1, External alternative NAD(P)H-ubiquinone oxidoreductase B1, mitochondrial (Q9ST62; experimental; PMID:10571867, PMID:14731260); NDA1, Internal alternative NAD(P)H-ubiquinone oxidoreductase A1, mitochondrial (Q9ST63; experimental; PMID:10571867)
- Staphylococcus aureus (strain NCTC 8325 / PS 47): SAOUHSC_00878, Type II NADH:quinone oxidoreductase (Q2FZV7; experimental; PMID:26172206)
- Yarrowia lipolytica (strain CLIB 122 / E 150) (Yeast) (Candida lipolytica): NDH2, External alternative NADH-ubiquinone oxidoreductase, mitochondrial (F2Z699; experimental; PMID:10381390)
- Haemophilus influenzae (strain ATCC 51907 / DSM 11121 / KW20 / Rd): ndh, Type II NADH:quinone oxidoreductase (P44856; by similarity)
- Saccharomyces cerevisiae (strain ATCC 204508 / S288c) (Baker's yeast): NDI1, Rotenone-insensitive NADH-ubiquinone oxidoreductase, mitochondrial (P32340); NDE1, External NADH-ubiquinone oxidoreductase 1, mitochondrial (P40215); NDE2, External NADH-ubiquinone oxidoreductase 2, mitochondrial (Q07500)
- Schizosaccharomyces pombe (strain 972 / ATCC 24843) (Fission yeast): SPAC3A11.07, Probable NADH-ubiquinone oxidoreductase C3A11.07, mitochondrial (O14121); SPBC947.15c, Probable NADH-ubiquinone oxidoreductase C947.15c, mitochondrial (O43090)

Literature: PMID:3138118, PMID:10381390, PMID:15725055
